# mitochondrial distribution and morphology protein 32
KEGG ortholog K17980
Symbol: MDM32

Functional classification:
* KEGG Orthology (KO) > Brite Hierarchies > Protein families: genetic information processing > Mitochondrial biogenesis
* Mitochondrial biogenesis > Mitochondrial quality control factors > Mitochondrial dynamics > Morphogenesis factors

Genes in model organisms:
* Saccharomyces cerevisiae (budding yeast): MDM32

References:
* Dimmer KS et al. Mdm31 and Mdm32 are inner membrane proteins required for maintenance of mitochondrial shape and stability of mitochondrial DNA nucleoids in yeast. J Cell Biol 168:103-15 (2005) doi:10.1083/jcb.200410030
